N'-((1E)-(4-(diethylamino)phenyl)methylene)-4-hydroxybenzohydrazide
Homo sapiens, Comparative Toxicogenomics Database, MeSH C501618

N'-((1E)-(4-(diethylamino)phenyl)methylene)-4-hydroxybenzohydrazide results in increased activity of protein:
- ESRRG (PMID 31127318)

Interactions in context:
- N'-((1E)-(4-(diethylamino)phenyl)methylene)-4-hydroxybenzohydrazide inhibits the reaction [afimoxifene results in decreased activity of ESRRG protein] (PMID 31127318)
